CYB561D2 (Homo sapiens): relations recorded in Comparative Toxicogenomics Database

CYB561D2 is affected by (+)-catechin [PMID 24763279]; (-)-epigallocatechin 3-gallate [PMID 22079256]; N(alpha)-methyl-L-tryptophan [PMID 31054353]; N-methyl-N'-nitro-N-nitrosoguanidine [PMID 12634122]; Selenium [PMID 19244175]; aflatoxin B1 [PMID 28458013]; alpha phellandrene [PMID 25075043]; aristolochic acid A [PMID 33212167]; atrazine [PMID 22378314]; benzo[a]pyrene [PMID 27901495]; calcitriol [PMID 21592394]; cisplatin [PMID 27392435]; copper(II) sulfate [PMID 19549813]; cyclosporin A [PMID 27989131]; paracetamol [PMID 22230336]; phenobarbital [PMID 19159669]; potassium chromate [PMID 22079256]; temozolomide [PMID 31758290]; testosterone [PMID 21592394].